Relations of Homo sapiens SNRPGP14 in Comparative Toxicogenomics Database, through Pathway Commons

SNRPGP14 is affected by methylparaben [PMID 31745603].